Ortholog: Ras-related protein Rab-13
KEGG ortholog K06109
Symbol: RAB13

## Pathways
- Tight junction (map04530)

## Functional classification
- KEGG Orthology (KO) > Brite Hierarchies > Protein families: genetic information processing > Membrane trafficking
- KEGG Orthology (KO) > Brite Hierarchies > Protein families: signaling and cellular processes > Exosome
- KEGG Orthology (KO) > Brite Hierarchies > Protein families: signaling and cellular processes > GTP-binding proteins
- Membrane trafficking > Protein recycling > Rab GTPases and associated proteins > Rab GTPases
- Exosome > Exosomal proteins > Exosomal proteins of other body fluids (saliva and urine)
- Exosome > Exosomal proteins > Exosomal proteins of colorectal cancer cells
- GTP-binding proteins > Small (monomeric) G-proteins > Rab Family > Rab8/10/13 [OT]

## Genes in model organisms
- Homo sapiens (human): RAB13
- Mus musculus (house mouse): Rab13
- Rattus norvegicus (rat): Rab13
- Danio rerio (zebrafish): rab13

## References
- Sakane A et al. Rab13 small G protein and junctional Rab13-binding protein (JRAB) orchestrate actin cytoskeletal organization during epithelial junctional development. J Biol Chem 287:42455-68 (2012) doi:10.1074/jbc.M112.383653
- Nokes RL et al. Rab13 regulates membrane trafficking between TGN and recycling endosomes in polarized epithelial cells. J Cell Biol 182:845-53 (2008) doi:10.1083/jcb.200802176
- Zahraoui A et al. A small rab GTPase is distributed in cytoplasmic vesicles in non polarized cells but colocalizes with the tight junction marker ZO-1 in polarized epithelial cells. J Cell Biol 124:101-15 (1994) PMID:8294494
